FTO (Homo sapiens): relations recorded in HumanCyc
These relations were computed from reaction records, so a cited paper may support only one of the underlying steps.

FTO catalyses a step that follows the step catalysed by ABAT; D2HGDH [PMID 15070399]; GOT1 [PMID 7460273, 27827456]; GOT1L1; GPT [PMID 1931970]; GPT2 [PMID 11863375]; IDH1 [PMID 15173171]; IDH2 [PMID 11969]; L2HGDH; METTL14; METTL3; PSAT1 [PMID 12633500].
FTO catalyses a step that precedes the step catalysed by METTL14; METTL3.
FTO controls consumption of 2-oxoglutarate(2-) [PMID 17434869, 17496892, 20376003, 22002720, 23177736, 24616105 and 3 more].
FTO controls production of formaldehyde [PMID 17434869, 17496892, 20376003, 22002720, 23177736, 24616105 and 3 more]; succinate(2-) [PMID 17434869, 17496892, 20376003, 22002720, 23177736, 24616105 and 3 more].